Curated chemical-gene interactions, Comparative Toxicogenomics Database
Organism: Xenopus laevis

The compound affects the localization of protein:
- CFTR, SLC12A2 (PMID 15925323)

Interactions in context:
- the compound inhibits the reaction [[6-fluorotestosterone co-treated with Norgestrel] binds to and results in increased activity of AR.L protein] (PMID 33049310)
- the compound promotes the reaction [5-nitro-2-(3-phenylpropylamino)benzoic acid results in decreased activity of CFTR protein] (PMID 15925323)
- the compound binds to and results in increased activity of ESR1.L protein (PMID 33049310)
- the compound binds to and results in increased activity of ESR2.L protein (PMID 33049310)

Compound: Genistein (MeSH D019833)
